Atrazine (part 3 of 3)
Rattus norvegicus, Comparative Toxicogenomics Database, MeSH D001280

- [Atrazine results in increased detection of oxidative stress] which results in increased abundance of Nitric Oxide, in Mesencephalon (PMID 34624533)
- Carnitine inhibits the reaction [[Atrazine results in increased detection of oxidative stress] which results in increased abundance of Malondialdehyde], in Serum (PMID 36282381)
- Vitamin E inhibits the reaction [Atrazine results in increased detection of oxidative stress], in Erythrocytes (PMID 20136348)
- Atrazine results in increased DNA catabolic process, endonucleolytic, in Cerebrum (PMID 34994930)
- Atrazine results in increased DNA catabolic process, endonucleolytic, in Hippocampus (PMID 34994930)
- Atrazine results in increased DNA catabolic process, endonucleolytic, in Salivary Glands (PMID 34994930)
- Atrazine results in increased dopamine biosynthetic process, in Hippocampus (PMID 30065202)
- Atrazine affects eosinophil homeostasis, in Blood (PMID 34090108)
- Atrazine affects estrogen biosynthetic process, in Serum (PMID 34600026)
- [Atrazine affects estrogen biosynthetic process] which results in increased abundance of Estradiol, in Serum (PMID 34600026)
- Atrazine affects glucose metabolic process, in Serum (PMID 34600026)
- [Atrazine affects glucose metabolic process] which results in increased abundance of Glucose, in Serum (PMID 34600026)
- Atrazine results in decreased glutathione biosynthetic process, in Heart (PMID 24863870)
- Atrazine results in increased glutathione biosynthetic process, in Epididymis (PMID 22897171)
- Curcumin inhibits the reaction [Atrazine results in decreased glutathione biosynthetic process], in Heart (PMID 24863870)
- [Quercetin co-treated with Atrazine] results in increased glutathione biosynthetic process, in Testis (PMID 22897171)
- Quercetin promotes the reaction [Atrazine results in increased glutathione biosynthetic process], in Epididymis (PMID 22897171)
- Atrazine affects glutathione metabolic process, in Adrenal Cortex (PMID 27102619)
- Atrazine affects glutathione metabolic process, in Liver (PMID 28882082)
- Atrazine affects glutathione metabolic process, in Cerebrum (PMID 34994930)
- Atrazine affects glutathione metabolic process, in Hippocampus (PMID 34994930)
- Atrazine affects glutathione metabolic process, in Salivary Glands (PMID 34994930)
- Atrazine affects glutathione metabolic process, in Erythrocytes (PMID 20136348)
- [Atrazine affects glutathione metabolic process] which results in decreased abundance of Glutathione, in Adrenal Cortex (PMID 27102619)
- [Atrazine affects glutathione metabolic process] which results in decreased abundance of Glutathione, in Cerebrum (PMID 34994930)
- [Atrazine affects glutathione metabolic process] which results in decreased abundance of Glutathione, in Hippocampus (PMID 34994930)
- [Atrazine affects glutathione metabolic process] which results in decreased abundance of Glutathione, in Salivary Glands (PMID 34994930)
- [Atrazine affects glutathione metabolic process] which results in decreased abundance of Glutathione, in Erythrocytes (PMID 20136348)
- [Atrazine affects glutathione metabolic process] which results in increased abundance of Glutathione, in Liver (PMID 28882082)
- Lycopene inhibits the reaction [Atrazine affects glutathione metabolic process], in Adrenal Cortex (PMID 27102619)
- Lycopene inhibits the reaction [[Atrazine affects glutathione metabolic process] which results in decreased abundance of Glutathione], in Adrenal Cortex (PMID 27102619)
- Vitamin E inhibits the reaction [[Atrazine affects glutathione metabolic process] which results in decreased abundance of Glutathione], in Erythrocytes (PMID 20136348)
- Atrazine results in increased glutathione peroxidase activity, in Heart (PMID 24863870)
- Atrazine results in increased glutathione peroxidase activity, in Serum (PMID 24863870)
- Atrazine results in increased glutathione peroxidase activity, in Erythrocytes (PMID 20136348)
- Curcumin inhibits the reaction [Atrazine results in increased glutathione peroxidase activity], in Serum (PMID 24863870)
- [Quercetin co-treated with Atrazine] results in increased glutathione peroxidase activity, in Testis (PMID 22897171)
- Vitamin E inhibits the reaction [Atrazine results in increased glutathione peroxidase activity], in Erythrocytes (PMID 20136348)
- Atrazine results in decreased glutathione transferase activity, in Testis (PMID 22897171)
- Atrazine results in decreased glutathione transferase activity, in Epididymis (PMID 22897171)
- Atrazine results in increased glutathione transferase activity, in Liver, Cytosol (PMID 28882082)
- Atrazine results in increased glutathione transferase activity, in Erythrocytes (PMID 20136348)
- Quercetin inhibits the reaction [Atrazine results in decreased glutathione transferase activity], in Testis (PMID 22897171)
- Vitamin E inhibits the reaction [Atrazine results in increased glutathione transferase activity], in Erythrocytes (PMID 20136348)
- Atrazine affects iron ion homeostasis, in Mesencephalon (PMID 34030342)
- [Atrazine affects iron ion homeostasis] which results in increased abundance of Iron, in Mesencephalon (PMID 34030342)
- Atrazine results in increased lactate dehydrogenase activity, in Testis (PMID 22897171)
- [Quercetin co-treated with Atrazine] results in increased lactate dehydrogenase activity, in Epididymis (PMID 22897171)
- Quercetin promotes the reaction [Atrazine results in increased lactate dehydrogenase activity], in Testis (PMID 22897171)
- Atrazine results in decreased L-ascorbic acid biosynthetic process, in Epididymis (PMID 22897171)
- Quercetin inhibits the reaction [Atrazine results in decreased L-ascorbic acid biosynthetic process], in Epididymis (PMID 22897171)
- Atrazine results in increased L-aspartate:2-oxoglutarate aminotransferase activity, in Serum (PMID 36282381)
- Carnitine inhibits the reaction [Atrazine results in increased L-aspartate:2-oxoglutarate aminotransferase activity], in Serum (PMID 36282381)
- [Quercetin co-treated with Atrazine] results in decreased L-aspartate:2-oxoglutarate aminotransferase activity, in Testis (PMID 22897171)
- Atrazine results in increased leukocyte migration involved in inflammatory response, in Liver (PMID 36282381)
- Carnitine inhibits the reaction [Atrazine results in increased leukocyte migration involved in inflammatory response], in Liver (PMID 36282381)
- Atrazine affects lipid catabolic process, in Serum (PMID 29710542)
- [Atrazine affects lipid catabolic process] which results in increased abundance of Malondialdehyde, in Serum (PMID 29710542)
- Atrazine results in increased lipid catabolic process, in Testis (PMID 22897171)
- Atrazine results in increased lipid catabolic process, in Epididymis (PMID 22897171)
- Atrazine results in increased lipid catabolic process, in Heart (PMID 24863870)
- Atrazine results in increased lipid catabolic process, in Serum (PMID 24863870)
- Carnitine inhibits the reaction [[Atrazine affects lipid catabolic process] which results in increased abundance of Malondialdehyde], in Serum (PMID 29710542)
- Quercetin inhibits the reaction [[Atrazine affects lipid catabolic process] which results in increased abundance of Malondialdehyde], in Serum (PMID 29710542)
- Atrazine results in increased lipid import into cell, in Liver (PMID 38056589)
- Atrazine results in increased lipid oxidation, in Adrenal Cortex (PMID 27102619)
- [Atrazine results in increased lipid oxidation] which results in increased abundance of Malondialdehyde, in Adrenal Cortex (PMID 27102619)
- Lycopene inhibits the reaction [Atrazine results in increased lipid oxidation], in Adrenal Cortex (PMID 27102619)
- Lycopene inhibits the reaction [[Atrazine results in increased lipid oxidation] which results in increased abundance of Malondialdehyde], in Adrenal Cortex (PMID 27102619)
- Atrazine affects locomotion involved in locomotory behavior (PMID 30084861, 34624533)
- Atrazine affects lysosome organization, in CA1 Region, Hippocampal, Neurons, Lysosomes (PMID 30580161)
- Atrazine affects male gonad development, in Testis (PMID 34600026)
- Atrazine affects mammary gland epithelium development, in Mammary Glands, Animal (PMID 14962502)
- Atrazine affects memory (PMID 34030342)
- Atrazine results in increased microglial cell activation, in Mesencephalon (PMID 34624533)
- [Atrazine results in increased microglial cell activation] which results in increased microglial cell migration, in Mesencephalon (PMID 34624533)
- Atrazine results in increased microglial cell migration, in Mesencephalon (PMID 34624533)
- Atrazine results in decreased mitochondrial respiratory chain complex assembly, in Brain, Mitochondrial Membranes (PMID 36181348)
- Atrazine affects mitochondrion organization, in Dentate Gyrus, Neurons, Mitochondria (PMID 30580161)
- Atrazine affects mitochondrion organization, in CA1 Region, Hippocampal, Neurons, Mitochondria (PMID 30580161)
- Atrazine results in decreased mitochondrion organization, in Hippocampus, Neurons (PMID 30065202)
- Atrazine results in decreased mitochondrion organization, in Substantia Nigra, Mitochondria (PMID 30084861)
- Atrazine affects monocyte homeostasis, in Blood (PMID 34090108)
- Atrazine results in decreased multicellular organismal movement, in Substantia Nigra (PMID 28011073)
- Atrazine results in decreased NADH dehydrogenase (ubiquinone) activity, in Heart (PMID 24863870)
- Curcumin inhibits the reaction [Atrazine results in decreased NADH dehydrogenase (ubiquinone) activity], in Heart (PMID 24863870)
- Atrazine results in increased negative regulation of locomotion involved in locomotory behavior (PMID 28011073)
- saclofen inhibits the reaction [Atrazine results in increased negative regulation of locomotion involved in locomotory behavior] (PMID 28011073)
- Atrazine results in increased negative regulation of mitochondrial membrane potential, in Brain, Mitochondrial Membranes (PMID 36181348)
- Atrazine results in increased negative regulation of mitochondrial membrane potential, in Liver (PMID 38056589)
- Atrazine results in increased negative regulation of multicellular organism growth, in Body Regions (PMID 28931070)
- [Glyphosate co-treated with Atrazine] results in increased negative regulation of testosterone biosynthetic process, in Plasma (PMID 25403740)
- Atrazine results in increased negative regulation of testosterone secretion, in Testis (PMID 33715114)
- Atrazine affects neuron cellular homeostasis, in Dentate Gyrus, Neurons, Cell Nucleus (PMID 30580161)
- Atrazine affects neuron cellular homeostasis, in Dentate Gyrus, Neurons, Mitochondria (PMID 30580161)
- Atrazine affects neuron cellular homeostasis, in Dentate Gyrus, Neurons, Vacuoles (PMID 30580161)
- Atrazine affects neuron cellular homeostasis, in CA1 Region, Hippocampal, Neurons, Nuclear Envelope (PMID 30580161)
- Atrazine affects neuron cellular homeostasis, in CA1 Region, Hippocampal, Neurons, Mitochondria (PMID 30580161)
- Atrazine affects neuron cellular homeostasis, in CA1 Region, Hippocampal, Neurons, Lysosomes (PMID 30580161)
- Atrazine affects nuclear membrane organization, in CA1 Region, Hippocampal, Neurons, Nuclear Envelope (PMID 30580161)
- Atrazine affects nucleus organization, in Dentate Gyrus, Neurons, Cell Nucleus (PMID 30580161)
- Atrazine results in increased positive regulation of apoptotic DNA fragmentation, in Adrenal Cortex (PMID 27102619)
- Lycopene inhibits the reaction [Atrazine results in increased positive regulation of apoptotic DNA fragmentation], in Adrenal Cortex (PMID 27102619)
- Atrazine results in increased positive regulation of apoptotic process, in Spleen (PMID 34090108)
- Atrazine results in increased positive regulation of cell death, in Myoblasts, Cell Line (PMID 27114639)
- Atrazine results in increased positive regulation of cholesterol metabolic process, in Liver, Blood, Serum (PMID 38056589)
- Atrazine results in decreased positive regulation of corticosterone secretion, in Plasma (PMID 27102619)
- Lycopene inhibits the reaction [Atrazine results in decreased positive regulation of corticosterone secretion], in Plasma (PMID 27102619)
- Atrazine results in increased positive regulation of DNA-binding transcription factor activity, in Pituitary Gland, Cell Line, Tumor (PMID 28973306)
- Atrazine results in decreased positive regulation of dopamine biosynthetic process, in Corpus Striatum (PMID 26331294)
- [Atrazine results in decreased positive regulation of dopamine biosynthetic process] which results in decreased abundance of Dopamine, in Corpus Striatum (PMID 26331294)
- [Atrazine results in decreased positive regulation of dopamine biosynthetic process] which results in decreased abundance of Levodopa, in Corpus Striatum (PMID 26331294)
- Atrazine results in increased positive regulation of dopamine metabolic process, in Corpus Striatum (PMID 28341570)
- [Atrazine results in increased positive regulation of dopamine metabolic process] which results in decreased abundance of Dopamine, in Corpus Striatum (PMID 28341570)
- [Atrazine results in increased positive regulation of dopamine metabolic process] which results in increased abundance of 3,4-Dihydroxyphenylacetic Acid, in Corpus Striatum (PMID 28341570)
- Atrazine inhibits the reaction [Chorionic Gonadotropin results in increased positive regulation of estradiol secretion], in Ovary (PMID 26923738)
- Atrazine results in increased positive regulation of glutathione biosynthetic process, in Liver, Blood, Serum (PMID 38056589)
- Atrazine results in decreased positive regulation of glutathione peroxidase activity, in Adrenal Cortex (PMID 27102619)
- Lycopene inhibits the reaction [Atrazine results in decreased positive regulation of glutathione peroxidase activity], in Adrenal Cortex (PMID 27102619)
- [[Ampicillin co-treated with Neomycin co-treated with Gentamicins co-treated with Metronidazole co-treated with Vancomycin] results in increased positive regulation of intestinal absorption] which results in increased uptake of Atrazine, in Intestines (PMID 30545405)
- Atrazine results in increased positive regulation of lipid catabolic process, in Liver, Blood, Serum (PMID 38056589)
- Atrazine results in decreased positive regulation of multicellular organism growth (PMID 27102619)
- Lycopene inhibits the reaction [Atrazine results in decreased positive regulation of multicellular organism growth] (PMID 27102619)
- Atrazine results in increased positive regulation of nervous system process, in Thalamus (PMID 28011073)
- Atrazine results in increased positive regulation of nervous system process, in Central Amygdaloid Nucleus (PMID 28011073)
- Atrazine results in increased positive regulation of nervous system process, in Subthalamic Nucleus (PMID 28011073)
- Atrazine results in increased positive regulation of nervous system process, in Superior Colliculi (PMID 28011073)
- Atrazine results in increased positive regulation of nervous system process, in Substantia Nigra (PMID 28011073)
- [Atrazine results in increased positive regulation of nervous system process] which results in increased expression of FOS protein, in Thalamus (PMID 28011073)
- [Atrazine results in increased positive regulation of nervous system process] which results in increased expression of FOS protein, in Central Amygdaloid Nucleus (PMID 28011073)
- [Atrazine results in increased positive regulation of nervous system process] which results in increased expression of FOS protein, in Subthalamic Nucleus (PMID 28011073)
- [Atrazine results in increased positive regulation of nervous system process] which results in increased expression of FOS protein, in Superior Colliculi (PMID 28011073)
- [Atrazine results in increased positive regulation of nervous system process] which results in increased expression of FOS protein, in Substantia Nigra (PMID 28011073)
- Atrazine results in increased positive regulation of neuron death, in Hippocampus, Neurons (PMID 31187311)
- Atrazine results in increased positive regulation of organ growth, in Adrenal Cortex (PMID 27102619)
- Lycopene inhibits the reaction [Atrazine results in increased positive regulation of organ growth], in Adrenal Cortex (PMID 27102619)
- Atrazine inhibits the reaction [Chorionic Gonadotropin results in increased positive regulation of ovarian follicle development], in Ovary (PMID 26923738)
- [Atrazine co-treated with Colforsin] results in increased positive regulation of progesterone secretion, in Granulosa Cells, Cells, Cultured (PMID 25253736)
- Atrazine promotes the reaction [FSHB protein results in increased positive regulation of progesterone secretion], in Granulosa Cells, Cells, Cultured (PMID 25253736)
- U 0126 inhibits the reaction [Atrazine promotes the reaction [FSHB protein results in increased positive regulation of progesterone secretion]], in Granulosa Cells, Cells, Cultured (PMID 25253736)
- Wortmannin inhibits the reaction [Atrazine promotes the reaction [FSHB protein results in increased positive regulation of progesterone secretion]], in Granulosa Cells, Cells, Cultured (PMID 25253736)
- Atrazine results in increased positive regulation of reactive oxygen species biosynthetic process, in Liver (PMID 38056589)
- Atrazine results in decreased positive regulation of superoxide dismutase activity, in Adrenal Cortex (PMID 27102619)
- Lycopene inhibits the reaction [Atrazine results in decreased positive regulation of superoxide dismutase activity], in Adrenal Cortex (PMID 27102619)
- Atrazine affects pyramidal neuron development, in Cerebral Cortex (PMID 34994930)
- Atrazine affects pyramidal neuron development, in Hippocampus (PMID 34994930)
- Atrazine affects reactive oxygen species metabolic process, in PC12 Cells (PMID 30084861)
- [Atrazine affects reactive oxygen species metabolic process] which results in increased abundance of Reactive Oxygen Species, in PC12 Cells (PMID 30084861)
- Atrazine results in increased reactive oxygen species metabolic process, in Leydig Cells, Cells, Cultured (PMID 23070809)
- Atrazine results in increased regulation of ATP metabolic process, in Myoblasts, Cell Line (PMID 27114639)
- [Atrazine results in increased regulation of ATP metabolic process] which results in decreased abundance of Adenosine Triphosphate, in Myoblasts, Cell Line (PMID 27114639)
- Atrazine affects regulation of blood pressure, in Tail (PMID 24218149)
- Atrazine affects regulation of DNA methylation, in Spermatozoa (PMID 28931070)
- Atrazine affects seminiferous tubule development, in Seminiferous Tubules (PMID 34600026)
- [Atrazine affects seminiferous tubule development] which results in decreased spermatid development, in Seminiferous Tubules, Spermatids (PMID 34600026)
- [Atrazine co-treated with Glyphosate] results in decreased spermatid development, in Epididymis, Testis (PMID 25403740)
- Atrazine results in decreased spermatid development, in Epididymis, Testis (PMID 25403740)
- Atrazine affects spermatogenesis, in Spermatozoa (PMID 29710542)
- Atrazine affects spermatogenesis, in Testis, Spermatozoa (PMID 33715114)
- [Atrazine co-treated with Glyphosate] results in decreased spermatogenesis, in Epididymis, Testis (PMID 25403740)
- Atrazine results in decreased spermatogenesis, in Epididymis (PMID 34600026)
- Atrazine results in decreased spermatogenesis, in Epididymis, Testis (PMID 25403740)
- [Atrazine co-treated with Glyphosate] results in decreased sperm motility, in Epididymis, Testis (PMID 25403740)
- Atrazine results in decreased sperm motility, in Spermatozoa (PMID 22897171)
- Atrazine results in decreased sperm motility, in Epididymis (PMID 34600026)
- Atrazine results in decreased sperm motility, in Epididymis, Testis (PMID 25403740)
- Atrazine results in decreased sperm motility, in Testis, Spermatozoa (PMID 33715114)
- Atrazine results in decreased superoxide dismutase activity, in Testis (PMID 22897171)
- Atrazine results in decreased superoxide dismutase activity, in Serum (PMID 36282381)
- Atrazine results in increased superoxide dismutase activity, in Epididymis (PMID 22897171)
- Atrazine results in increased superoxide dismutase activity, in Erythrocytes (PMID 20136348)
- Carnitine inhibits the reaction [Atrazine results in decreased superoxide dismutase activity], in Serum (PMID 36282381)
- [Quercetin co-treated with Atrazine] results in increased superoxide dismutase activity, in Epididymis (PMID 22897171)
- Vitamin E inhibits the reaction [Atrazine results in increased superoxide dismutase activity], in Erythrocytes (PMID 20136348)
- Atrazine affects synaptic cleft, in CA1 Region, Hippocampal, Neurons (PMID 30580161)
- Atrazine affects testosterone biosynthetic process, in Serum (PMID 29710542, 34600026)
- [Atrazine affects testosterone biosynthetic process] which results in decreased abundance of Testosterone, in Serum (PMID 29710542, 34600026)
- Carnitine inhibits the reaction [[Atrazine affects testosterone biosynthetic process] which results in decreased abundance of Testosterone], in Serum (PMID 29710542)
- Quercetin inhibits the reaction [[Atrazine affects testosterone biosynthetic process] which results in decreased abundance of Testosterone], in Serum (PMID 29710542)
- Atrazine affects urea metabolic process, in Serum (PMID 34600026)
- [Atrazine affects urea metabolic process] which results in increased abundance of Urea, in Serum (PMID 34600026)
- Atrazine affects vacuole organization, in Dentate Gyrus, Neurons, Vacuoles (PMID 30580161)
- Atrazine affects vagina development, in Vagina (PMID 14962502)
- Atrazine affects visual learning (PMID 34030342)
- Atrazine results in decreased visual learning (PMID 30065202)
- [[Ketoconazole co-treated with Cimetidine co-treated with Propafenone co-treated with Fluoxetine] results in decreased xenobiotic metabolic process] which results in decreased metabolism of Atrazine, in Microsomes, Liver (PMID 30545405)
